Organism: Homo sapiens
Source: Surfaceome, subclasses

Members (7):
1. ANO1, ANO2, ANO3, ANO5, ANO6, ANO7, ANO9

Category: TMEM16;Unknown_function